Csf2rb: innate immunity interactions
Curated in InnateDB. Organism: Mus musculus.

- Csf2rb interacts with Cish (physical association). anti bait coimmunoprecipitation, myeloid cell, PMID 7796808
- Csf2rb physically interacts with Jak1 (physical interaction). coimmunoprecipitation, pro-B cell, peripheral blood, PMID 15988755
- Il3ra physically interacts with Csf2rb (physical interaction). coimmunoprecipitation, pro-B cell, peripheral blood, PMID 15988755
- Jak2 physically interacts with Csf2rb (physical interaction). coimmunoprecipitation, pro-B cell, peripheral blood, PMID 15988755